sodium arsenate
Oryctolagus cuniculus, Comparative Toxicogenomics Database, MeSH C009277

Interactions in context:
- [GAPDH protein co-treated with acetyl phosphate co-treated with NAD co-treated with Dithiothreitol] results in increased reduction of sodium arsenate analog (PMID 19474219)
- [GAPDH protein co-treated with acetyl phosphate co-treated with NAD co-treated with Glutathione] results in increased reduction of sodium arsenate analog (PMID 19474219)
- [GAPDH protein co-treated with acetyl phosphate co-treated with NAD co-treated with Mercaptoethanol] results in increased reduction of sodium arsenate analog (PMID 19474219)
- [GAPDH protein co-treated with acetyl phosphate co-treated with NAD co-treated with Succimer] results in increased reduction of sodium arsenate analog (PMID 19474219)
- [GAPDH protein co-treated with acetyl phosphate co-treated with NAD co-treated with Unithiol] results in increased reduction of sodium arsenate analog (PMID 19474219)
- [GAPDH protein co-treated with Glutathione] results in increased reduction of sodium arsenate analog (PMID 19478237)
- [[GAPDH protein co-treated with Glutathione] results in increased reduction of sodium arsenate analog] which results in increased chemical synthesis of arsenite (PMID 19478237)
- heptelidic acid inhibits the reaction [[GAPDH protein co-treated with acetyl phosphate co-treated with NAD co-treated with Glutathione] results in increased reduction of sodium arsenate analog] (PMID 19474219)
- 1,4-dideoxy-1,4-iminoarabinitol inhibits the reaction [[PYGM protein results in increased reduction of sodium arsenate] which results in increased chemical synthesis of arsenite] (PMID 17693424)
- 4-Chloromercuribenzenesulfonate inhibits the reaction [[PYGM protein results in increased reduction of sodium arsenate] which results in increased chemical synthesis of arsenite] (PMID 17693424)
- Adenosine Diphosphate inhibits the reaction [[PYGM protein results in increased reduction of sodium arsenate] which results in increased chemical synthesis of arsenite] (PMID 17693424)
- Adenosine Monophosphate affects the reaction [Bay W1807 inhibits the reaction [[PYGM protein results in increased reduction of sodium arsenate] which results in increased chemical synthesis of arsenite]] (PMID 17693424)
- Adenosine Monophosphate affects the reaction [CP 320626 inhibits the reaction [[PYGM protein results in increased reduction of sodium arsenate] which results in increased chemical synthesis of arsenite]] (PMID 17693424)
- Adenosine Monophosphate affects the susceptibility to [alvocidib inhibits the reaction [[PYGM protein results in increased reduction of sodium arsenate] which results in increased chemical synthesis of arsenite]] (PMID 17693424)
- Adenosine Monophosphate inhibits the reaction [4-Chloromercuribenzenesulfonate inhibits the reaction [[PYGM protein results in increased reduction of sodium arsenate] which results in increased chemical synthesis of arsenite]] (PMID 17693424)
- Adenosine Monophosphate inhibits the reaction [Caffeine inhibits the reaction [[PYGM protein results in increased reduction of sodium arsenate] which results in increased chemical synthesis of arsenite]] (PMID 17693424)
- Adenosine Triphosphate inhibits the reaction [[PYGM protein results in increased reduction of sodium arsenate] which results in increased chemical synthesis of arsenite] (PMID 17693424)
- alvocidib inhibits the reaction [[PYGM protein results in increased reduction of sodium arsenate] which results in increased chemical synthesis of arsenite] (PMID 17693424)
- Bay W1807 inhibits the reaction [[PYGM protein results in increased reduction of sodium arsenate] which results in increased chemical synthesis of arsenite] (PMID 17693424)
- Caffeine inhibits the reaction [[PYGM protein results in increased reduction of sodium arsenate] which results in increased chemical synthesis of arsenite] (PMID 17693424)
- CP 320626 inhibits the reaction [[PYGM protein results in increased reduction of sodium arsenate] which results in increased chemical synthesis of arsenite] (PMID 17693424)
- Ethylmaleimide inhibits the reaction [[PYGM protein results in increased reduction of sodium arsenate] which results in increased chemical synthesis of arsenite] (PMID 17693424)
- [Glucose co-treated with Adenosine Monophosphate] promotes the reaction [Caffeine inhibits the reaction [[PYGM protein results in increased reduction of sodium arsenate] which results in increased chemical synthesis of arsenite]] (PMID 17693424)
- Glucose inhibits the reaction [[PYGM protein results in increased reduction of sodium arsenate] which results in increased chemical synthesis of arsenite] (PMID 17693424)
- Glucose promotes the reaction [Bay W1807 inhibits the reaction [[PYGM protein results in increased reduction of sodium arsenate] which results in increased chemical synthesis of arsenite]] (PMID 17693424)
- Glucose promotes the reaction [Caffeine inhibits the reaction [[PYGM protein results in increased reduction of sodium arsenate] which results in increased chemical synthesis of arsenite]] (PMID 17693424)
- Glucose promotes the reaction [CP 320626 inhibits the reaction [[PYGM protein results in increased reduction of sodium arsenate] which results in increased chemical synthesis of arsenite]] (PMID 17693424)
- Glucose results in increased susceptibility to [alvocidib inhibits the reaction [[PYGM protein results in increased reduction of sodium arsenate] which results in increased chemical synthesis of arsenite]] (PMID 17693424)
- [PYGM protein co-treated with Dithiothreitol] results in increased reduction of sodium arsenate analog (PMID 19474219)
- PYGM protein results in increased reduction of sodium arsenate (PMID 17693424)
- [PYGM protein results in increased reduction of sodium arsenate] which results in increased chemical synthesis of arsenite (PMID 17693424)
- Quercetin inhibits the reaction [[PYGM protein results in increased reduction of sodium arsenate] which results in increased chemical synthesis of arsenite] (PMID 17693424)
